Organism: Pyrococcus furiosus (strain ATCC 43587 / DSM 3638 / JCM 8422 / Vc1)

Sub-pathway: L-homocysteine from S-adenosyl-L-homocysteine
Step 1 of 1: Adenosylhomocysteinase, gene ahcY (PF0343), UniProt P50251, EC 3.13.2.1
  S-adenosyl-L-homocysteine + H2O = L-homocysteine + adenosine [RHEA:21708]
  Cofactors: NAD(+)
  Location: Cytoplasm
  Function: May play a key role in the regulation of the intracellular concentration of adenosylhomocysteine.
  Evidence for the pathway: by sequence model

Pathway: L-homocysteine biosynthesis (amino-acid biosynthesis) in Pyrococcus furiosus (strain ATCC 43587 / DSM 3638 / JCM 8422 / Vc1).
